Polr1c (MGI:MGI:103288)
GO-CAM causal activity model. Organism: Mus musculus.

Annotated activities:
- Polr1c has no recorded biological process [no data found: GO_REF:0000015]
Other statements:
- Polr1c (part of RNA polymerase I complex) [direct assay: PMID 7929437]
- Polr1c (part of RNA polymerase III complex) [sequence orthology: GO_REF:0000008]